Biotin biosynthesis in Geobacter sulfurreducens (strain ATCC 51573 / DSM 12127 / PCA)

Class: Cofactor biosynthesis

Member: Malonyl-[acyl-carrier protein] O-methyltransferase, gene bioC (GSU2627), UniProt Q749W5, EC 2.1.1.197
  malonyl-[ACP] + S-adenosyl-L-methionine = malonyl-[ACP] methyl ester + S-adenosyl-L-homocysteine [RHEA:17105]
  Evidence for the pathway: by sequence model
Member: 8-amino-7-oxononanoate synthase, gene bioF (GSU2629), UniProt Q749W3, EC 2.3.1.47
  6-carboxyhexanoyl-[ACP] + L-alanine + H(+) = (8S)-8-amino-7-oxononanoate + holo-[ACP] + CO2 [RHEA:42288]
  Cofactors: pyridoxal 5'-phosphate
  Function: Catalyzes the decarboxylative condensation of pimeloyl-[acyl-carrier protein] and L-alanine to produce 8-amino-7-oxononanoate (AON), [acyl-carrier protein], and carbon dioxide.
  Evidence for the pathway: by sequence model

Sub-pathway: 7,8-diaminononanoate from 8-amino-7-oxononanoate (SAM route)
Step 1 of 1: Adenosylmethionine-8-amino-7-oxononanoate aminotransferase, gene bioA (GSU1582), UniProt Q74CT9, EC 2.6.1.62
  (8S)-8-amino-7-oxononanoate + S-adenosyl-L-methionine = S-adenosyl-4-methylsulfanyl-2-oxobutanoate + (7R,8S)-7,8-diammoniononanoate [RHEA:16861]
  Cofactors: pyridoxal 5'-phosphate
  Location: Cytoplasm
  Evidence for the pathway: by sequence model

Sub-pathway: biotin from 7,8-diaminononanoate
Step 2 of 2: Biotin synthase, gene bioB (GSU1584), UniProt Q74CT7, EC 2.8.1.6
  (4R,5S)-dethiobiotin + (sulfur carrier)-SH + 2 reduced [2Fe-2S]-[ferredoxin] + 2 S-adenosyl-L-methionine = (sulfur carrier)-H + biotin + 2 5'-deoxyadenosine + 2 L-methionine + 2 oxidized [2Fe-2S]-[ferredoxin] [RHEA:22060]
  Cofactors: [4Fe-4S] cluster, [2Fe-2S] cluster
  Evidence for the pathway: by sequence model
